MNXR186055: reaction in the MetaNetX namespace

Reaction: 4-amino-5-hydroxy-3-(all-trans-hexaprenyl)benzoate (MNXM147779) + 2 Oxidized-ferredoxins (MNXM588581) + H2O (WATER) = 4-amino-3-(all-trans-hexaprenyl)benzoate (MNXM147780) + 2 H(+) (MNXM1) + 2 Reduced-ferredoxins (MNXM681091) + O2 (MNXM735438)
Mass and charge balanced.
EC numbers: 1.14.15.M57

The same reaction in each source database:
- ModelSEED rxn45021: O2 + 2 H+ + 2 Reduced-ferredoxins + 3-hexaprenyl-4-aminobenzoate = H2O + 2 Oxidized-ferredoxins + 3-hexaprenyl-4-amino-5-hydroxybenzoate
